Caption: Catabolic pathway for EA by intestinal bacteria. Proposed metabolic pathway of EA by strain CEBAS 4A4 (black color). Other urolithins which are not produced by strain CEBAS 4A4 (blue color).
Paper: Isolation of Human Intestinal Bacteria Capable of Producing the Bioactive Metabolite Isourolithin A from Ellagic Acid. María V. Selma, et al. Front Microbiol. 2017;8:1521. PMC5545574, F4
Pathway figure: Catabolic pathway for EA by intestinal bacteria
